Esrp2 (MGI:MGI:1924661)
Organism: Mus musculus
Type: Gene Ontology causal activity model

Annotated activities:
- Esrp2 acts causally upstream of or within alternative mRNA splicing, via spliceosome (input Fgfr2) [genetic interaction: PMID 26371508]
- Esrp2 acts causally upstream of or within alternative mRNA splicing, via spliceosome (input Fgfr3) [genetic interaction: PMID 26371508]
- Esrp2 acts causally upstream of or within epithelial tube branching involved in lung morphogenesis [genetic interaction: PMID 26371508]
- Esrp2 acts causally upstream of or within positive regulation of epithelial cell proliferation (occurs in EMAPA:0000362) [genetic interaction: PMID 26371508]
- Esrp2 acts causally upstream of or within alternative mRNA splicing, via spliceosome (input Arhgef11) [genetic interaction: PMID 26371508]
- Esrp2 acts causally upstream of or within alternative mRNA splicing, via spliceosome (input Fgfr1) [genetic interaction: PMID 26371508]
- Esrp2 acts causally upstream of or within alternative mRNA splicing, via spliceosome (input Enah) [genetic interaction: PMID 26371508]
- Esrp2 acts causally upstream of or within branching involved in salivary gland morphogenesis [genetic interaction: PMID 26371508]